Albendazole
KEGG drug group DG01022

Members
D00134  Albendazole (JAN/USP/INN)  <JP/US>
D07106  Albendazole oxide (INN)

Comment
ATC code: P02CA03
